Methicillin resistance in Staphylococci

Functional roles, each with the reactions it catalyses.

UDP-N-acetylmuramoylalanyl-D-glutamate--2,6-diaminopimelate ligase (EC 6.3.2.13)
  ATP + meso-2,6-Diaminopimelate + UDP-N-acetylmuramoyl-L-alanyl-D-glutamate <=> ADP + Phosphate + H+ + UDP-N-acetylmuramoyl-L-alanyl-D-gamma-glutamyl-meso-2-6-diaminopimelate (rxn02011)
Undecaprenyl-phosphate N-acetylglucosaminyl 1-phosphate transferase (EC 2.7.8.-)
  UDP-N-acetylglucosamine + Undecaprenylphosphate <=> UMP + Undecaprenyl diphospho N-acetyl-glucosamine (rxn08040)
  24 UDP-N-acetylglucosamine + Palmitoyllipoteichoic acid (n=24), linked, unsubstituted <=> 24 UDP + 24 H+ + Palmitoyllipoteichoic acid (n=24), linked, N-acetyl-D-glucosamine (rxn10307)
  24 UDP-N-acetylglucosamine + Myristoyllipoteichoic acid (n=24), linked, unsubstituted <=> 24 UDP + 24 H+ + Myristoyllipoteichoic acid (n=24), linked, N-acetyl-D-glucosamine (rxn10308)
  24 UDP-N-acetylglucosamine + Stearoyllipoteichoic acid (n=24), linked, unsubstituted <=> 24 UDP + 24 H+ + Stearoyllipoteichoic acid (n=24), linked, N-acetyl-D-glucosamine (rxn10309)
  24 UDP-N-acetylglucosamine + Isoheptadecanoyllipoteichoic acid (n=24), linked, unsubstituted <=> 24 UDP + 24 H+ + Isoheptadecanoyllipoteichoic acid (n=24), linked, N-acetyl-D-glucosamine (rxn10310)
  24 UDP-N-acetylglucosamine + Anteisoheptadecanoyllipoteichoic acid (n=24), linked, unsubstituted <=> 24 UDP + 24 H+ + Anteisoheptadecanoyllipoteichoic acid (n=24), linked, N-acetyl-D-glucosamine (rxn10311)
  24 UDP-N-acetylglucosamine + Isotetradecanoyllipoteichoic acid (n=24), linked, unsubstituted <=> 24 UDP + 24 H+ + Isotetradecanoyllipoteichoic acid (n=24), linked, N-acetyl-D-glucosamine (rxn10312)
  24 UDP-N-acetylglucosamine + Isopentadecanoyllipoteichoic acid (n=24), linked, unsubstituted <=> 24 UDP + 24 H+ + Isopentadecanoyllipoteichoic acid (n=24), linked, N-acetyl-D-glucosamine (rxn10313)
  24 UDP-N-acetylglucosamine + Anteisopentadecanoyllipoteichoic acid (n=24), linked, unsubstituted <=> 24 UDP + 24 H+ + Anteisopentadecanoyllipoteichoic acid (n=24), linked, N-acetyl-D-glucosamine (rxn10314)
  24 UDP-N-acetylglucosamine + Isohexadecanoyllipoteichoic acid (n=24), linked, unsubstituted <=> 24 UDP + 24 H+ + Isohexadecanoyllipoteichoic acid (n=24), linked, N-acetyl-D-glucosamine (rxn10315)
D-alanine--poly(phosphoribitol) ligase subunit 1 (EC 6.1.1.13)
  45 ATP + 45 D-Alanine + Prenol-45n teichoic acid <=> 45 PPi + 45 AMP + 45 H+ + Prenol-45n teichoic acid-alanine substituted (rxn10191)
D-alanine--poly(phosphoribitol) ligase subunit 2 (EC 6.1.1.13)
  45 ATP + 45 D-Alanine + Prenol-45n teichoic acid <=> 45 PPi + 45 AMP + 45 H+ + Prenol-45n teichoic acid-alanine substituted (rxn10191)
D-alanyl transfer protein DltB
  45 ATP + 45 D-Alanine + Prenol-45n teichoic acid <=> 45 PPi + 45 AMP + 45 H+ + Prenol-45n teichoic acid-alanine substituted (rxn10191)
Poly(glycerophosphate chain) D-alanine transfer protein DltD
  45 ATP + 45 D-Alanine + Prenol-45n teichoic acid <=> 45 PPi + 45 AMP + 45 H+ + Prenol-45n teichoic acid-alanine substituted (rxn10191)
  24 ATP + 24 D-Alanine + Palmitoyllipoteichoic acid (n=24), linked, unsubstituted <=> 24 PPi + 24 AMP + 24 H+ + Palmitoyllipoteichoic acid (n=24), linked, D-alanine substituted (rxn10316)
  24 ATP + 24 D-Alanine + Myristoyllipoteichoic acid (n=24), linked, unsubstituted <=> 24 PPi + 24 AMP + 26 H+ + Myristoyllipoteichoic acid (n=24), linked, D-alanine substituted (rxn10317)
  24 ATP + 24 D-Alanine + Stearoyllipoteichoic acid (n=24), linked, unsubstituted <=> 24 PPi + 24 AMP + 24 H+ + Stearoyllipoteichoic acid (n=24), linked, D-alanine substituted (rxn10318)
  24 ATP + 24 D-Alanine + Isoheptadecanoyllipoteichoic acid (n=24), linked, unsubstituted <=> 24 PPi + 24 AMP + 24 H+ + Isoheptadecanoyllipoteichoic acid (n=24), linked, D-alanine substituted (rxn10319)
  24 ATP + 24 D-Alanine + Anteisoheptadecanoyllipoteichoic acid (n=24), linked, unsubstituted <=> 24 PPi + 24 AMP + 24 H+ + Anteisoheptadecanoyllipoteichoic acid (n=24), linked, D-alanine substituted (rxn10320)
  24 ATP + 24 D-Alanine + Isotetradecanoyllipoteichoic acid (n=24), linked, unsubstituted <=> 24 PPi + 24 AMP + 24 H+ + Isotetradecanoyllipoteichoic acid (n=24), linked, D-alanine substituted (rxn10321)
  24 ATP + 24 D-Alanine + Isopentadecanoyllipoteichoic acid (n=24), linked, unsubstituted <=> 24 PPi + 24 AMP + 24 H+ + Isopentadecanoyllipoteichoic acid (n=24), linked, D-alanine substituted (rxn10322)
  24 ATP + 24 D-Alanine + Anteisopentadecanoyllipoteichoic acid (n=24), linked, unsubstituted <=> 24 PPi + 24 AMP + 23 H+ + Anteisopentadecanoyllipoteichoic acid (n=24), linked, D-alanine substituted (rxn10323)
  24 ATP + 24 D-Alanine + Isohexadecanoyllipoteichoic acid (n=24), linked, unsubstituted <=> 24 PPi + 24 AMP + 24 H+ + Isohexadecanoyllipoteichoic acid (n=24), linked, D-alanine substituted (rxn10324)

Class: Virulence > Resistance to antibiotics and toxic compounds